Signed pathway graph from BioCarta. Organism: Homo sapiens.

GH R/IRS-1 activates or gives rise to (+) IRS1; GH/GH R
GH1 activates or gives rise to (+) IRS1; GH/GH R
IRS1 activates or gives rise to (+) PI3K
MAPK1 activates or gives rise to (+) RPS6KB1; MKNK1
MAPK3 activates or gives rise to (+) MKNK1; RPS6KB1
LY294002 activates or gives rise to (+) PI3K
MAPK14 activates or gives rise to (+) MKNK1
PTEN activates or gives rise to (+) PIP2
Rapamycin activates or gives rise to (+) FRAP1
Wortmannin activates or gives rise to (+) PI3K
PI3K activates or gives rise to (+) PIP3
PDK2 activates or gives rise to (+) PDK2; PDPK1; AKT1; RPS6KB1; PKC
PDPK1 activates or gives rise to (+) RPS6KB1; PDK2; PKC; AKT1
AKT1 activates or gives rise to (+) RPS6KB1; FRAP1
FRAP1 activates or gives rise to (+) RPS6KB1; PPP2CA
PPP2CA activates or gives rise to (+) RPS6KB1; EIF4EBP1
PKC activates or gives rise to (+) RPS6KB1
EIF4E is released or formed from FRAP1, EIF-4E/EIF4EBP
EIF-4F is a complex of MKNK1, EIF4A1, EIF4G1, EIF4E
PABP/EIF-4F is a complex of PABPC1, EIF-4F
48S/S6 is a complex of PABP/EIF-4F, 43S Ribosome
EIF-4E/EIF4EBP is a complex of EIF4E, EIF4EBP1
EIF4EBP1 is released or formed from EIF-4E/EIF4EBP
PIP3 activates or gives rise to (+) PIP2; PDPK1
PIP2 activates or gives rise to (+) PIP3

Genes (19): AKT1, EIF4A1, EIF4E, EIF4EBP1, EIF4G1, GH1, IRS1, MAPK1, MAPK14, MAPK3, MKNK1, MTOR, PABPC1, PDK2, PDPK1, PPP2CA, PRRT2, PTEN, RPS6KB1

Pathway: regulation of eif-4e and p70s6 kinase